# mmu-miR-290a-3p

Organism: Mus musculus
Source: DIANA-TarBase

Targets supported by HITS-CLIP (3):
Matr3, Naa50, Sf3b1

Targets supported by Luciferase Reporter Assay; qPCR; Western Blot (1):
- Arid4b (AT-rich interaction domain 4B)

Targets supported by Microarrays (10):
Baiap2l1 Ca12 Gpnmb Gzmd Gzme Mcpt1 Plekhh2 Prr9 Sdr39u1 Slc25a43
